Enzyme: glycerol-3-phosphate---glucose phosphotransferase
EC 2.7.1.142
Class: Transferases > Transferring phosphorus-containing groups > Phosphotransferases with an alcohol group as acceptor
Systematic name: sn-glycerol-3-phosphate:D-glucose 6-phosphotransferase

[Reaction]
sn-glycerol 3-phosphate + D-glucose = glycerol + D-glucose 6-phosphate

[Reactions in KEGG]
sn-Glycerol 3-phosphate + D-Glucose <=> Glycerol + D-Glucose 6-phosphate (R00850)

[Substrates]
sn-glycerol 3-phosphate; D-glucose

[Products]
glycerol; D-glucose 6-phosphate

[Comment]
Involved in the anaerobic metabolism of sugars in the bloodstream of trypanosomes.

[History]
EC 2.7.1.142 created 1992

[References]
Kiaira JK and Njogu RM. Evidence for glycerol 3-phosphate:glucose transphosphorylase activity in bloodstream Trypanosoma brucei brucei. Int J Biochem 21:839-45 (1989) PMID:2555230
